Pathway: molybdopterin biosynthesis
Organism: Shewanella sediminis (strain HAW-EB3)

Class: Cofactor biosynthesis

Member: Cyclic pyranopterin monophosphate synthase, gene moaC (Ssed_4400), UniProt A8G1M9, EC 4.6.1.17
  (8S)-3',8-cyclo-7,8-dihydroguanosine 5'-triphosphate = cyclic pyranopterin phosphate + diphosphate [RHEA:49580]
  Evidence for the pathway: by sequence model
